1-Hydro-1,1a-dihydroxy-9-fluorenone
KEGG compound C16262

[Properties]
  Formula: C13H10O3
  Exact mass: 214.0630
  Mol weight: 214.22

[Reactions]
  Fluoren-9-one + Oxygen + H+ + NADH <=> 1-Hydro-1,1a-dihydroxy-9-fluorenone + NAD+ (R07799, EC 1.14.12.-)
  1-Hydro-1,1a-dihydroxy-9-fluorenone + H2O <=> 2,3-Dihydroxy-2'-carboxybiphenyl + 2 H+ (R07800, EC 1.3.-.-)

[Pathways]
  Polycyclic aromatic hydrocarbon degradation (map00624)
  Metabolic pathways (map01100)
  Microbial metabolism in diverse environments (map01120)

[Cross-references]
  PubChem: 47205570
  ChEBI: 80405
  J-GLOBAL: J2.799.279J
